Organism: Homo sapiens
EC: 3.6.5.5
Location: Cytoplasm; Endomembrane system; Peripheral membrane protein; Golgi apparatus; cytosol
General function: Involved in GTP binding
Specific function: Functions in mitochondrial and peroxisomal division. Mediates membrane fission through oligomerization into ring-like structures which wrap around the scission site to constict and sever the mitochondrial membrane through a GTP hydrolysis-dependent mechanism. Required for normal brain development. Facilitates developmentally-regulated apoptosis during neural tube development. Required for a normal rate of cytochrome c release and caspase activation during apoptosis. Also required for mitochondrial fission during mitosis. Required for programmed necrosis execution. May be involved in vesicle transport. Isoform 1 and isoform 4 inhibit peroxisomal division when overexpressed.
Domains: Dynamin_N (PF00350), Dynamin_M (PF01031), GED (PF02212)

Pathways
Bacterial invasion of epithelial cells (map05100); Endocrine and other factor-regulated calcium reabsorption (map04961); Endocytosis (map04144); Fc gamma R-mediated phagocytosis (map04666); Synaptic vesicle cycle (map04721)

Associated metabolites
Guanosine triphosphate; Guanosine diphosphate; Phosphate; Water

Gene Ontology
Biological process: regulation of peroxisome organization; protein homotetramerization; positive regulation of protein secretion; peroxisome fission; mitochondrion morphogenesis; cellular component disassembly involved in execution phase of apoptosis; dynamin polymerization involved in mitochondrial fission; GTP catabolic process; mitochondrial fragmentation involved in apoptotic process; positive regulation of intrinsic apoptotic signaling pathway; membrane fission involved in mitochondrial fission; positive regulation of mitochondrial fission; positive regulation of release of cytochrome c from mitochondria
Cellular component: Golgi apparatus; cytosol; peroxisome; endomembrane system; perinuclear region of cytoplasm; mitochondrial outer membrane; protein complex; microtubule
Function: binding; purine nucleotide binding; nucleotide binding; catalytic activity; hydrolase activity; hydrolase activity, acting on acid anhydrides; hydrolase activity, acting on acid anhydrides, in phosphorus-containing anhydrides; pyrophosphatase activity; gtpase activity; nucleoside-triphosphatase activity; guanyl nucleotide binding; gtp binding; guanyl ribonucleotide binding
Molecular function: GTPase activity; GTP binding

References
PMID 14702039, PMID 15489334, PMID 19608861, PMID 18669648, PMID 19690332, PMID 17924679, PMID 18187866, PMID 18088087, PMID 19413330, PMID 16541075, PMID 19638400, PMID 9731200, PMID 18838687, PMID 9348079, PMID 9570752, PMID 10749171, PMID 9422767, PMID 9472031, PMID 9786947, PMID 9915810, PMID 11514614, PMID 12499366, PMID 12618434, PMID 15208300, PMID 16874301, PMID 16936636, PMID 17015472, PMID 17301055, PMID 17553808, PMID 17606867, PMID 18695047, PMID 19411255, PMID 19342591, PMID 20688057, PMID 17460227

Protein: Dynamin-1-like protein (gene DNM1L, UniProt O00429, HMDBP08349, locus 12p11.21); also called DVLP, Dnm1p/Vps1p-like protein, Dymple, Dynamin family member proline-rich carboxyl-terminal domain less, Dynamin-like protein, Dynamin-like protein 4, Dynamin-like protein IV, Dynamin-related protein 1, HdynIV